13-hydroxy-9,11-octadecadienoic acid
Homo sapiens, Comparative Toxicogenomics Database, MeSH C024348

13-hydroxy-9,11-octadecadienoic acid results in increased expression of protein:
- CAT (PMID 10946007)

Interactions in context:
- [caffeic acid results in decreased activity of ALOX15 protein] which results in decreased chemical synthesis of 13-hydroxy-9,11-octadecadienoic acid (PMID 11406566)
- [caffeic acid results in decreased activity of ALOX15 protein] which results in increased abundance of 13-hydroxy-9,11-octadecadienoic acid (PMID 15574791)
- [Masoprocol results in decreased activity of ALOX15 protein] which results in increased abundance of 13-hydroxy-9,11-octadecadienoic acid (PMID 15574791)
- [N-(2-cyclohexyloxy-4-nitrophenyl)methanesulfonamide results in increased expression of ALOX15 protein] which results in increased chemical synthesis of 13-hydroxy-9,11-octadecadienoic acid (PMID 11406566)
- [Sulindac results in increased expression of ALOX15 protein] which results in increased chemical synthesis of 13-hydroxy-9,11-octadecadienoic acid (PMID 11406566)
- [Vorinostat results in increased expression of ALOX15 protein] which results in increased abundance of 13-hydroxy-9,11-octadecadienoic acid (PMID 15574791)

Effects on cell and tissue processes:
- 13-hydroxy-9,11-octadecadienoic acid results in decreased cell cycle, in U937 Cells (PMID 16647253)
- [[Vehicle Emissions results in increased abundance of Air Pollutants] which affects cellular metabolic process] which affects the abundance of 13-hydroxy-9,11-octadecadienoic acid, in Lung (PMID 37141245)
